Caption: The left-hand side of the diagram illustrates a schematic diagram of vagally-mediated gastric reflexes. The right-hand side illustrates a photomicrograph of a rat brainstem taken at an intermediate level of the dorsal vagal complex following prior application of the neuronal tracer DiI to the nodose ganglion. This neuronal tracer travels in both the retrograde and anterograde direction, labeling vagal efferent motoneurons within the dorsal motor nucleus of the vagus (DMV) as well as vagal afferent fibers in the tractus solitarius (TS) and their terminals within the nucleus of the tractus solitarius (NTS).Sensory information from the GI tract is relayed centrally via the afferent vagus nerve, the cell bodies of which lie in the paired nodose ganglia. The afferent signal enters the brainstem via the tractus solitarius (TS), terminating with the nucleus of the tractus solitarius (NTS), utilizing predominantly glutamate as a neurotransmitter. NTS neurons integrate the visceral afferent signals with inputs from other brainstem and higher CNS nuclei, transmitting the combined response to, among other areas, the adjacent dorsal motor nucleus of the vagus (DMV), which contains the preganglionic parasympathetic motorneurons that provide the principal motor output to the stomach.DMV neurons are, a priori, cholinergic, and activate nicotinic cholinergic receptors on postganglionic neurons within the target organ of interest, in this case, the stomach. Postganglionic neurons form two distinct pathways; a cholinergic excitatory pathway that, when activated, increases gastric motility and tone via activation of muscarinic cholinergic receptors on gastric smooth muscle, or a non-adrenergic, non-cholinergic pathway that, when activated, decreases gastric tone and motility via release of predominantly NO and VIP. Thus, inhibition of gastric functions can occur via either withdrawal of tonic cholinergic activity, or via activation of the NANC pathway.
Paper: Plasticity of vagal brainstem circuits in the control of gastric function. Kirsteen N. Browning, et al. Neurogastroenterol Motil. ;22(11):1154-1163. PMC2970760, F1
Pathway figure: Plasticity of vagal brainstem circuits in the control of gastric function
